Reaction: malonyl-CoA:isoflavone-7-O-beta-D-glucoside 6''-O-malonyltransferase
KEGG reaction R07731

[Equation]
Ononin + Malonyl-CoA <=> Formononetin 7-O-(6-O-malonyl-beta-D-glucoside) + CoA

[Compounds]
* CoA (C00010, C21H36N7O16P3S)
* Malonyl-CoA (C00083, C24H38N7O19P3S)
* Ononin (C10509, C22H22O9)
* Formononetin 7-O-(6-O-malonyl-beta-D-glucoside) (C16222, C25H24O12)

[Substrate-product pairs]
* CoA / Malonyl-CoA (RC00004)
* Ononin / Formononetin 7-O-(6-O-malonyl-beta-D-glucoside) (RC00041)

[Pathways]
* Isoflavonoid biosynthesis (map00943)

[Enzymes]
* isoflavone-7-O-beta-glucoside 6''-O-malonyltransferase (EC 2.3.1.115)

[Orthologs]
* isoflavone 7-O-glucoside-6''-O-malonyltransferase (IF7MAT, K13264)
